Pathway figure: LCT-3d Induces Oxidative Stress-Mediated Apoptosis by Upregulating Death Receptor 5 in Gastric Cancer Cells
Paper: LCT-3d Induces Oxidative Stress-Mediated Apoptosis by Upregulating Death Receptor 5 in Gastric Cancer Cells. Menglin Wang, et al. Front Oncol. 2021;11:658608. PMC8085419, F7
Possible Homo sapiens genes, matched automatically to the figure's text: TNFRSF10B, XK, NLRP1, GABPA, NFE2L2, HMOX1

Caption: LCT-3d selectively kills gastric cancer cells but not normal cells via inducing ROS triggered apoptosis by activating death receptors and the mitochondria pathway. ROS scavenger NAC can block cell death, while Nrf2 inhibitor ML385 has no effect on LCT-3d-induced cell death. The promotion of ROS-induced apoptosis by LCT-3d depends on the up-regulation of DR5 but not the inactivation of Nrf2.
